probable oxidoreductase (PA1137)

Organism: Pseudomonas aeruginosa PAO1
Location: Cytoplasmic
General function: oxidation-reduction process
Specific function: zinc ion binding, oxidoreductase activity

Gene Ontology
Function: zinc ion binding; oxidoreductase activity
Process: oxidation-reduction process